Data on one enzyme class from the literature (BRENDA) (part 25 of 30)
Reaction: [a protein]-serine/threonine phosphate + H2O = [a protein]-serine/threonine + phosphate

Cloning (continued):
- expressed in Escherichia coli BL21(DE3) cells as a histidine fusion protein; Sus scrofa [Rivera 2007]
- expressed in Escherichia coli BL21(DE3)RIL cells; Mus musculus [Shmueli 2006]
- expressed in Escherichia coli BL21DE3 codon+ cells in unsoluble inclusion bodies; Saccharomyces cerevisiae [Suhre 2006]
- expressed in Escherichia coli Rosetta (DE3) pLysS cells; Saccharomyces cerevisiae [Shim 2014]
- expressed in Escherichia coli strain BL21; Homo sapiens [Dai 2006]
- expressed in Escherichia coli strain BL21(DE3)pLysS; Rattus norvegicus [Meiselbach 2006]
- expressed in Escherichia coli strain DH5alpha; Homo sapiens [McWhirter 2008]
- expressed in Escherichia coli strains BL21(lDE3) and DH5alpha; Homo sapiens [Xie 2006]
- expressed in fetoplacental artery endothelial cells; Homo sapiens [Wang 2008a]
- expressed in Fusarium verticillioides strain PP179; Neurospora crassa [Choi 2008]
- expressed in HEK-293 cells; Mus musculus [Haeseleer 2013]
- expressed in HEK-293T cells; Ebola virus sp. [Ilinykh 2014]
- expressed in HEK-293T cells and RAW264.7 cells; Homo sapiens [Chen 2008a]
- expressed in HEK-293T cells, PP4c over-expressing cells are consistently more sensitive to UV-, cisplatin-, butyrate- and okadaic acid-induced cell death; Homo sapiens [Mourtada-Maarabouni 2008]
- expressed in HeLa and HEK-293 cells; Homo sapiens [Stefansson 2008]
- expressed in insect cells; Homo sapiens [Chen 2007]
- expressed in MDBK cells; Homo sapiens [Ricotta 2008]
- expressed in Mus musculus; Homo sapiens [Golden 2008a]
- expressed in Saccharomyces cerevisiae and Escherichia coli; Caenorhabditis elegans [Qadota 2008]
- expressed in Saccharomyces cerevisiae strain AH109; Mus musculus [Hrabchak 2007]
- expressed in SF-9 and High Five insect cells; Mus musculus [Toyo-oka 2008]
- expressed in U2OS cells; Homo sapiens [Kang 2009]
- expression as a GST-fusion protein in Escherichia coli; chicken anemia virus, TTV-like mini virus [Peters 2002]
- expression as GFP-fusion protein in Nicotiana benthamiana; Arabidopsis thaliana [Andreeva 2001b]
- expression as GST-fusion protein in Escherichia coli; Physcomitrium patens [Takezawa 2003]
- expression in 293 cells and transgenic Caenorhabditis elegans; Caenorhabditis elegans [Ramulu 2001]
- expression in Escherichia coli; Lambdavirus lambda, Methanosarcina thermophila, Arabidopsis thaliana, Dictyostelium discoideum, Saccharomyces cerevisiae, Trypanosoma brucei, Plasmodium falciparum, Rattus norvegicus, Solanum lycopersicum, Mus musculus, Pyrodictium abyssi [Zhou 1993, Barik 1993, Solow 1997, Andreeva 2001a, Andrioli 2003, Jeong 2003, Chaudhuri 2001, Dobson 2001, de la Fuente van Bentem 2003, Kloeker 2003, Mai 1998]
- expression in Escherichia coli BL21; Lambdavirus lambda [White 2001]
- expression in Escherichia coli M15; Plasmodium falciparum [Lindenthal 2002]
- expression in Escherichia coli Rosetta (DE3)-RIL; Sulfolobus acidocaldarius [Reimann 2013]
- expression in Escherichia coli strain BL21(DE3) as wild-type and selenomethionine-labeled variants; Mycobacterium tuberculosis [Pullen 2004]
- expression in human 293 cells; Homo sapiens [Zhao 2000]
- expression in human HEK-293 cells; Homo sapiens [Zhou 2003]
- expression in K-562 cells; Mus musculus [Johnson 2000]
- expression of calcineurin A in Escherichia coli; Rattus norvegicus [Haddy 1994]
- expression of FLAG-tagged PP2A in COS-M6 cells; Rattus norvegicus [Van Kanegan 2005]
- expression of FLAG-tagged PP4 in HEK-293T cells; Homo sapiens [Mihindukulasuriya 2004]
- expression of FLAG-tagged Ppp5 in HEK-293 cells; Homo sapiens [Zeke 2005]
- expression of GST-tagged regulatory subunit delta in Escherichia coli; Oryctolagus cuniculus [Hall 2006]
- expression of N-terminally His-tagged wild-type and mutant Wip1 catalytic subunits in Escherichia coli strain BL21(DE3); Homo sapiens [Yamaguchi 2005]
- expression of Ppp5 in Escherichia coli strain B834; Homo sapiens [Yang 2005]
- expression of wild-type and mutant PP1alpha subunits in Escherichia coli strain BL21; Homo sapiens [Gibbons 2005]
- expression of wild-type and mutant PPIalpha in Escherichia coli; Homo sapiens [Fortwendel 2009]
- expression with a His tag in Pichia pastoris; Drosophila melanogaster [Szoor 2001]
- fusion of a C-terminal truncated PTEN (amino acids 1-378) to Mycobacterium xenopi GyrA intein, and chitin-binding domain; Homo sapiens [Chen 2016a]
- gene DEHA2D13134g; Debaryomyces hansenii [Chawla 2017]
- gene PA3346, DNA and amino acid sequence determination and analysis, genetic organization, reverse transcription-PCR analysis revealing an operon structure of hptB-PA3346PA3347, coordinate expression of the three genes, overview; Pseudomonas aeruginosa [Hsu 2008]
- gene PF3D7_1414400; Plasmodium falciparum [Hollin 2016]
- gene phpP, recombinant expression of His-tagged wild-type and mutant enzymes in different Streptococcus pneumoniae strains. WIld-type PhpP expression in the Sp140 strain leads to increases in cell length when ZnSO4 is added to the medium, while cell length remains unchanged in strains Sp292 expressing enzyme mutant PhpP-D192A and Sp293 expressing enzyme mutant PhpP-D231A, phosphorylation pattern after induction of expression of GFP-tagged PhpP-wild-type (Sp140), GFP-tagged PhpP-D192A (Sp292) and GFP-tagged PhpP-D231A (Sp293) in DELTAphpP genetic background; Streptococcus pneumoniae serotype 4 [Ulrych 2016]
- gene PP2C epsilon, DNA and amino acid sequence determination and analysis, mapping to chromosome 3q26.1; Homo sapiens [Jin 2004]
- gene pphC or yegK, DNA and amino acid sequence determination and analysis, sequence comparisons and phylogenetic analysis, recombinant expression of N-terminally His6-tagged wild-type and mutant enzymes in Escherichia coli strain C43 (DE3); Escherichia coli [Rajagopalan 2018]
- gene PPZ1, recombinant expression of N-terminally GST-tagged enzyme or His6-tagged catalytic subunit PPZ1cat and His6-tagged N-terminal IDP domain PPZ1FL in Escherichia coli strain BL21(DE3) RIL cells; Candida albicans [Chen 2016b]
- gene prpC, sequence comparisons, recombinant expression of His-tagged wild-type and mutant enzymes in Escherichia coli strain BL21(DE3). The presence of the His-tag does not disturb the overall protein secondary structure, even when metal is added; Mycoplasmopsis synoviae [Menegatti 2015]
- gene prpZ, DNA and amino acid sequence determination and analysis, expression of the His-tagged enzyme in Escherichia coli strain BL21(DE3); Salmonella enterica [Lai 2005]
- gene PTPN12, recombinant expression of wild-type and mutant GST-tagged enzymes in Escherichia coli; Homo sapiens [Li 2018]
- gene Sj-PP1c-2, DNA and amino acid sequence determination and analysis, sequence comparisons and phylogenetic analysis, quantitative RT-PCR expression analysis; Schistosoma japonicum [Zhao 2018]
- gene Sj-PP1c-3, DNA and amino acid sequence determination and analysis, sequence comparisons and phylogenetic analysis, quantitative RT-PCR expression analysis; Schistosoma japonicum [Zhao 2018]
- gene SPy_0036, quantitative real time PCR expression analysis, recombinant expression of His-tagged wild-type and mutant enzymes in Escherichia coli; Streptococcus pyogenes serotype M28 [Kant 2015]
- gene SPy_0039, quantitative real time PCR expression analysis, recombinant expression of His-tagged wild-type and mutant enzymes in Escherichia coli; Streptococcus pyogenes serotype M1 [Kant 2015]
- genes Sj-PP1c-1 or PP1, DNA and amino acid sequence determination and analysis, sequence comparisons and phylogenetic analysis, quantitative RT-PCR expression analysis; Schistosoma japonicum [Zhao 2018]
- genes sll1033 and sll1387 encoding SynPPM3 and SynPPP1, DNA and amino acid sequence determination and analysis, expression analysis, expression of His-tagged wild-type and mutant enzymes in Escherichia coli strain BL21(DE3); Synechocystis sp. [Li 2005]
- in vitro transcription and translation in rabbit reticulocyte extract or expression in Escherichia coli strain BL21 of PP2A subunits; Homo sapiens [Thelin 2005]
- isozyme PP2A2, DNA and amino acid sequence determination and analysis, genomic organization and gene mapping, phylogenetic tree, development of the gene via duplication in evolution, overview; Oryza sativa [Yu 2005]
- isozyme PP2A4, DNA and amino acid sequence determination and analysis, genomic organization and gene mapping, phylogenetic tree, development of the gene via duplication in evolution, overview; Oryza sativa [Yu 2005]
- isozyme PP2A5, DNA and amino acid sequence determination and analysis, genomic organization and gene mapping, phylogenetic tree, development of the gene via duplication in evolution, overview; Oryza sativa [Yu 2005]
- isozyme PP2C epsilon, cDNA library construction, DNA and amino acid sequence determination and analysis, mapping to chromosome 3q26.1, expression in Escherichia coli strain DH5alpha; Homo sapiens [Jin 2004]
- isozyme PPP3R2, DNA and amino acid sequence determination and analysis, chromosome mapping to 9q22; Homo sapiens [Liu 2005]
- overexpression in Dictyostelium discoideum; Dictyostelium discoideum [Hellstern 1997, Murphy 1999]
- overexpression in insect cells with the baculovirus system; Homo sapiens [Myles 2001]
- overexpression in Pichia pastoris GS115; Saccharomyces cerevisiae [Zabrocki 2002]
- overexpression in Pichia pastoris KM71 and G115; Homo sapiens [Swiatek 2000]
- phosphatase KAP; Homo sapiens [Hanlon 1998]
- phosphatase PP2Calpha expressed in Escherichia coli; Homo sapiens [Marley 1996]
- phosphatase PP7 expressed in SF21 insect cells; Homo sapiens [Huang 1998]
- PP1alpha N-terminally tagged with a monomeric variant of red fluorescent protein is expressed in MDCKII cells; Mus musculus [Traweger 2008]
- PP2A, DNA and amino acid sequence determination and analysis, expression of the N-terminal Ca2+/calmodulin-binding activation domain of Rattus norvegicus adenylate cyclase and the catalytic subunits of human PP2A in a yeast two-hybrid system; Homo sapiens [Crossthwaite 2006]
- PP2Calpha and PP2Cbeta; Bos taurus [Klumpp 1998]
- PPM1F, expression as GST-tagged enzyme, expression as HA-tagged or Myc-tagged enzyme in CHO-K1 cells; Homo sapiens [Harvey 2004]
- recombinant expression of His-tagged wild-type and mutant enzymes in Escherichia coli strain BL21(DE3) RIL; Thermococcus kodakarensis [Yun 2018]
- tetracycline-inducible, stable overexpression of FLAG-tagged PP2A subunits in HEK-293T cells; Homo sapiens [Adams 2005]
- the catalytic subunit alpha of protein phosphatase 2A is expressed in Trichoplusia ni insect larvae; Homo sapiens [Rubiolo 2012]
- the catalytic subunit of calcineurin is expressed in Escherichia coli BL21 cells; Homo sapiens [Xie 2009]
- the PP5 catalytic domain comprising residues 169-499 is expressed as His-tagged maltose-binding protein fusion protein containing a tobacco etch virus cleavage site in Escherichia coli strain BL21(DE3); Homo sapiens [Swingle 2004]
- transient expression in COS-7 cells; Mus musculus [Johnson 2000]
- type PP2C phosphatase, expression in Escherichia coli; Pseudomonas aeruginosa [Mukhopadhyay 1999]

Enzyme: EC 3.1.3.16: protein-serine/threonine phosphatase.

References:
[Zhou 1993] Zhou, S.; Clemens, J.C.; Hakes, D.J.; Barford, D.; Dixon, J.E. Expression, purification, crystallization, and biochemical characterization of a recombinant protein phosphatase (1993), J. Biol. Chem., 268, 17754-17761.
[Barik 1993] Barik, S. Expression and biochemical properties of a protein serine/threonine phosphatase encoded by bacteriophage lambda (1993), Proc. Natl. Acad. Sci. USA, 90, 10633-10637.
[Haddy 1994] Haddy, A.; Rusnak, F. Overexpression and characterization of a recombinant form of rat calcineurin A (1994), Biochem. Biophys. Res. Commun., 200, 1221-1229.
[Marley 1996] Marley, A.E.; Sullivan, J.E.; Carling, D.; Abbott, W.M.; Smith, G.J.; Taylor, I.W.F.; Carey, F.; Beri, R.K. Biochemical characterization and deletion analysis of recombinant human protein phosphatase 2C (1996), Biochem. J., 320, 801-806.
[Hellstern 1997] Hellstern, S.; Dammann, H.; Husain, Q.; Mutzel, R. Overexpression, purification and characterization of Dictyostelium calcineurin A (1997), Res. Microbiol., 148, 335-343.
[Mukhopadhyay 1999] Mukhopadhyay, S.; Kapatral, V.; Xu, W.; Chakrabarty, A.M. Characterization of a Hankๆs type serine/threonine kinase and serine/threonine phosphoprotein phosphatase in Pseudomonas aeruginosa (1999), J. Bacteriol., 181, 6615-6622.
[Solow 1997] Solow, B.; Young, J.C.; Kennelly, P.J. Gene cloning and expression and characterization of a toxin-sensitive protein phosphatase from the methanogenic archaeon Methanosarcina thermophila TM-1 (1997), J. Bacteriol., 179, 5072-5075.
[Klumpp 1998] Klumpp, S.; Selke, D.; Fischer, D.; Baumann, A.; Muller, F.; Thanos, S. Protein phosphatase type-2C isozymes present in vertebrate retinae: purification, characterization, and localization in photoreceptors (1998), J. Neurosci. Res., 51, 328-338.
[Huang 1998] Huang, X.; Honkanen, R.E. Molecular cloning, expression, and characterization of a novel human serine/threonine protein phosphatase PP7, that is homologous to Drosophila retinal degeneration C gene product (rdgC) (1998), J. Biol. Chem., 273, 1462-1468.
[Hanlon 1998] Hanlon, N.; Barford, D. Purification and crystallization of the CDL-associated protein phosphatase KAP expressed in Escherichia coli (1998), Protein Sci., 7, 508-511.
[Murphy 1999] Murphy, M.B.; Levi, S.K.; Egelhoff, T.T. Molecular characterization and immunolocalization of Dictyostelium discoideum protein phosphatase 2A (1999), FEBS Lett., 456, 7-12.
[Szoor 2001] Szoor, B.; Gross, S.; Alphey, L. Biochemical characterization of recombinant Drosophila type 1 serine/threonine protein phosphatase (PP1c) produced in Pichia pastoris (2001), Arch. Biochem. Biophys., 396, 213-218.
[Andreeva 2001a] Andreeva, A.V.; Solov'eva, O.V.; Kakuev, D.L.; Kutuzov, M.A. Purification of plant protein phosphatase PP7 and evidence for its redox regulation (2001), Arch. Biochem. Biophys., 396, 65-70.
[Zhao 2000] Zhao, R.; Qi, Y.; Zhao, Z.J. FYVE-DSP1, a dual-specificity protein phosphatase containing an FYVE domain (2000), Biochem. Biophys. Res. Commun., 270, 222-229.
[Myles 2001] Myles, T.; Schmidt, K.; Evans, D.R.H.; Cron, P.; Hemmings, B.A. Active-site mutations impairing the catalytic function of the catalytic subunit of human protein phosphatase 2A permit baculovirus-mediated overexpression in insect cells (2001), Biochem. J., 357, 225-232.
[Zhou 2003] Zhou, J.; Pham, H.T.; Ruediger, R.; Walter, G. Characterization of the Aalpha and Abeta subunit isoforms of protein phosphatase 2A: differences in expression, subunit interaction, and evolution (2003), Biochem. J., 369, 387-398.
[Andrioli 2003] Andrioli, L.P.; Zaini, P.A.; Viviani, W.; Da Silva, A.M. Dictyostelium discoideum protein phosphatase-1 catalytic subunit exhibits distinct biochemical properties (2003), Biochem. J., 373, 703-711.
[White 2001] White, D.J.; Reiter, N.J.; Sikkink, R.A.; Yu, L.; Rusnak, F. Identification of the high affinity Mn2+ binding site of Bacteriophage l phosphoprotein phosphatase: effects of metal ligand mutations on electron paramagnetic resonance spectra and phosphatase activities (2001), Biochemistry, 40, 8918-8929.
[Jeong 2003] Jeong, J.Y.; Johns, J.; Sinclair, C.; Park, J.M.; Rossie, S. Characterization of Saccharomyces cerevisiae protein Ser/Thr phosphatase T1 and comparison to its mammalian homolog PP5 (2003), BMC Cell Biol., 4, 3.
[Swiatek 2000] Swiatek, W.; Sugajska, E.; Lankiewicz, L.; Hemmings, B.A.; Zolnierowicz, S. Biochemical characterization of recombinant subunits of type 2A protein phosphatase overexpressed in Pichia pastoris (2000), Eur. J. Biochem., 267, 5209-5216.
[Zabrocki 2002] Zabrocki, P.; Swiatek, W.; Sugajska, E.; Thevelein, J.M.; Wera, S.; Zolnierowicz, S. The Saccharomyces cerevisiae type 2A protein phosphatase Pph22p is biochemically different from mammalian PP2A (2002), Eur. J. Biochem., 269, 3372-3382.
[Chaudhuri 2001] Chaudhuri, M. Cloning and characterization of a novel serine/threonine protein phosphatase type 5 from Trypanosoma brucei (2001), Gene, 266, 1-13.
[Johnson 2000] Johnson, T.R.; Biggs, J.R.; Winbourn, S.E.; Kraft, A.S. Regulation of dual-specificity phosphatases M3/6 and hVH5 by phorbol esters. Analysis of a delta-like domain (2000), J. Biol. Chem., 275, 31755-31762.
[Ramulu 2001] Ramulu, P.; Nathans, J. Cellular and subcellular localization, N-terminal acylation, and calcium binding of Caenorhabditis elegans protein phosphatase with EF-hands (2001), J. Biol. Chem., 276, 25127-25135.
[Peters 2002] Peters, M.A.; Jackson, D.C.; Crabb, B.S.; Browning, G.F. Chicken anemia virus VP2 is a novel dual specificity protein phosphatase (2002), J. Biol. Chem., 277, 39566-39573.
[Takezawa 2003] Takezawa, D. Characterization of a novel plant PP2C-like protein Ser/Thr phosphatase as a calmodulin-binding protein (2003), J. Biol. Chem., 278, 38076-38083.
[Dobson 2001] Dobson, S.; Bracchi, V.; Chakrabarti, D.; Barik, S. Characterization of a novel serine/threonine protein phosphatase (PfPPJ) from the malaria parasite, Plasmodium falciparum (2001), Mol. Biochem. Parasitol., 115, 29-39.
[Lindenthal 2002] Lindenthal, C.; Klinkert, M.Q. Identification and biochemical characterisation of a protein phosphatase 5 homologue from Plasmodium falciparum (2002), Mol. Biochem. Parasitol., 120, 257-268.
[Andreeva 2001b] Andreeva, A.V.; Kutuzov, M.A. Nuclear localization of the plant protein Ser/Thr phosphatase PP7 (2001), Mol. Cell. Biol. Res. Commun., 4, 345-352.
[de la Fuente van Bentem 2003] de la Fuente van Bentem, S.; Vossen, J.H.; Vermeer, J.E.; de Vroomen, M.J.; Gadella, T.W., Jr.; Haring, M.A.; Cornelissen, B.J. The subcellular localization of plant protein phosphatase 5 isoforms is determined by alternative splicing (2003), Plant Physiol., 133, 702-712.
[Kloeker 2003] Kloeker, S.; Reed, R.; McConnell, J.L.; Chang, D.; Tran, K.; Westphal, R.S.; Law, B.K.; Colbran, R.J.; Kamoun, M.; Campbell, K.S.; Wadzinski, B.E. Parallel purification of three catalytic subunits of the protein serine/threonine phosphatase 2A family (PP2A(C), PP4(C), and PP6(C)) and analysis of the interaction of PP2A(C) with alpha4 protein (2003), Protein Expr. Purif., 31, 19-33.
[Zeke 2005] Zeke, T.; Morrice, N.; Vazquez-Martin, C.; Cohen, P.T. Human protein phosphatase 5 dissociates from heat-shock proteins and is proteolytically activated in response to arachidonic acid and the microtubule-depolymerizing drug nocodazole (2005), Biochem. J., 385, 45-56.
[Yamaguchi 2005] Yamaguchi, H.; Minopoli, G.; Demidov, O.N.; Chatterjee, D.K.; Anderson, C.W.; Durell, S.R.; Appella, E. Substrate specificity of the human protein phosphatase 2Cdelta, Wip1 (2005), Biochemistry, 44, 5285-5294.
[Hall 2006] Hall, D.D.; Feekes, J.A.; Arachchige Don, A.S.; Shi, M.; Hamid, J.; Chen, L.; Strack, S.; Zamponi, G.W.; Horne, M.C.; Hell, J.W. Binding of protein phosphatase 2A to the L-type calcium channel Cav1.2 next to Ser1928, its main PKA site, is critical for Ser1928 dephosphorylation (2006), Biochemistry, 45, 3448-3459.
[Yang 2005] Yang, J.; Roe, S.M.; Cliff, M.J.; Williams, M.A.; Ladbury, J.E.; Cohen, P.T.; Barford, D. Molecular basis for TPR domain-mediated regulation of protein phosphatase 5 (2005), EMBO J., 24, 1-10.
[Li 2005] Li, R.; Potters, M.B.; Shi, L.; Kennelly, P.J. The protein phosphatases of Synechocystis sp. strain PCC 6803: open reading frames sll1033 and sll1387 encode enzymes that exhibit both protein-serine and protein-tyrosine phosphatase activity in vitro (2005), J. Bacteriol., 187, 5877-5884.
[Harvey 2004] Harvey, B.P.; Banga, S.S.; Ozer, H.L. Regulation of the multifunctional Ca2+/calmodulin-dependent protein kinase II by the PP2C phosphatase PPM1F in fibroblasts (2004), J. Biol. Chem., 279, 24889-24898.
[Swingle 2004] Swingle, M.R.; Honkanen, R.E.; Ciszak, E.M. Structural basis for the catalytic activity of human serine/threonine protein phosphatase-5 (2004), J. Biol. Chem., 279, 33992-33999.
[Mihindukulasuriya 2004] Mihindukulasuriya, K.A.; Zhou, G.; Qin, J.; Tan, T.H. Protein phosphatase 4 interacts with and down-regulates insulin receptor substrate 4 following tumor necrosis factor-alpha stimulation (2004), J. Biol. Chem., 279, 46588-46594.
[Gibbons 2005] Gibbons, J.A.; Weiser, D.C.; Shenolikar, S. Importance of a surface hydrophobic pocket on protein phosphatase-1 catalytic subunit in recognizing cellular regulators (2005), J. Biol. Chem., 280, 15903-15911.
[Van Kanegan 2005] Van Kanegan, M.J.; Adams, D.G.; Wadzinski, B.E.; Strack, S. Distinct protein phosphatase 2A heterotrimers modulate growth factor signaling to extracellular signal-regulated kinases and Akt (2005), J. Biol. Chem., 280, 36029-36036.
[Thelin 2005] Thelin, W.R.; Kesimer, M.; Tarran, R.; Kreda, S.M.; Grubb, B.R.; Sheehan, J.K.; Stutts, M.J.; Milgram, S.L. The cystic fibrosis transmembrane conductance regulator is regulated by a direct interaction with the protein phosphatase 2A (2005), J. Biol. Chem., 280, 41512-41520.
[Adams 2005] Adams, D.G.; Coffee, R.L., Jr.; Zhang, H.; Pelech, S.; Strack, S.; Wadzinski, B.E. Positive regulation of Raf1-MEK1/2-ERK1/2 signaling by protein serine/threonine phosphatase 2A holoenzymes (2005), J. Biol. Chem., 280, 42644-42654.
[Lai 2005] Lai, S.M.; Le Moual, H. PrpZ, a Salmonella enterica serovar typhi serine/threonine protein phosphatase 2C with dual substrate specificity (2005), Microbiology, 151, 1159-1167.
[Jin 2004] Jin, F.; Ji, C.; Liu, L.; Dai, J.; Gu, S.; Sun, X.; Xie, Y.; Mao, Y. Molecular cloning and characterization of a novel human protein phosphatase 2C cDNA (PP2C epsilon) (2004), Mol. Biol. Rep., 31, 197-202.
[Liu 2005] Liu, L.; Zhang, J.; Yuan, J.; Dang, Y.; Yang, C.; Chen, X.; Xu, J.; Yu, L. Characterization of a human regulatory subunit of protein phosphatase 3 gene (PPP3RL) expressed specifically in testis (2005), Mol. Biol. Rep., 32, 41-45.
[Crossthwaite 2006] Crossthwaite, A.J.; Ciruela, A.; Rayner, T.F.; Cooper, D.M. A direct interaction between the N terminus of adenylyl cyclase AC8 and the catalytic subunit of protein phosphatase 2A (2006), Mol. Pharmacol., 69, 608-617.
[Yu 2005] Yu, R.M.K.; Wong, M.M.; Jack, R.W.; Kong, R.Y. Structure, evolution and expression of a second subfamily of protein phosphatase 2A catalytic subunit genes in the rice plant (Oryza sativa L.) (2005), Planta, 222, 757-768.
[Pullen 2004] Pullen, K.E.; Ng, H.L.; Sung, P.Y.; Good, M.C.; Smith, S.M.; Alber, T. An alternate conformation and a third metal in PstP/Ppp, the M. tuberculosis PP2C-Family Ser/Thr protein phosphatase (2004), Structure, 12, 1947-1954.
[Hrabchak 2007] Hrabchak, C.; Henderson, H.; Varmuza, S. A testis specific isoform of endophilin B1, endophilin B1t, interacts specifically with protein phosphatase-1c gamma2 in mouse testis and is abnormally expressed in PP1c gamma null mice (2007), Biochemistry, 46, 4635-4644.
[Xie 2006] Xie, X.J.; Xue, C.Z.; Huang, W.; Yu, D.Y.; Wei, Q. The beta12-beta13 loop is a key regulatory element for the activity and properties of the catalytic domain of protein phosphatase 1 and 2B (2006), Biol. Chem., 387, 1461-1467.
[Meiselbach 2006] Meiselbach, H.; Sticht, H.; Enz, R. Structural analysis of the protein phosphatase 1 docking motif: molecular description of binding specificities identifies interacting proteins (2006), Chem. Biol., 13, 49-59.
[Suhre 2006] Suhre, M.H.; Wegele, H.; Wandinger, S.K. Expression, purification and refolding of the phosphatase domain of protein phosphatase 1 (Ppt1) from Saccharomyces cerevisiae (2006), Int. J. Biol. Macromol., 39, 23-28.
[Dai 2006] Dai, J.; Zhang, J.; Sun, Y.; Wu, Q.; Sun, L.; Ji, C.; Gu, S.; Feng, C.; Xie, Y.; Mao, Y. Characterization of a novel human protein phosphatase 2C family member, PP2Ckappa (2006), Int. J. Mol. Med., 17, 1117-1123.
[Ricotta 2008] Ricotta, D.; Hansen, J.; Preiss, C.; Teichert, D.; Hoening, S. Characterization of a protein phosphatase 2A holoenzyme (PP2A) that dephosphorylates the clathrin adaptors AP-1 and AP-2 (2008), J. Biol. Chem., 283, 5510-551.
[Rivera 2007] Rivera, J.; Abrams, C.; Hernaez, B.; Alcazar, A.; Escribano, J.M.; Dixon, L.; Alonso, C. The MyD116 African swine fever virus homologue interacts with the catalytic subunit of protein phosphatase 1 and activates its phosphatase activity (2007), J. Virol., 81, 2923-2929.
[Choi 2008] Choi, Y.E.; Shim, W.B. Functional characterization of Fusarium verticillioides CPP1, a gene encoding a putative protein phosphatase 2A catalytic subunit (2008), Microbiology, 154, 326-336.
[Shmueli 2006] Shmueli, A.; Gdalyahu, A.; Sapoznik, S.; Sapir, T.; Tsukada, M.; Reiner, O. Site-specific dephosphorylation of doublecortin (DCX) by protein phosphatase 1 (PP1) (2006), Mol. Cell. Neurosci., 32, 15-26.
[Chen 2007] Chen, Y.; Xu, Y.; Bao, Q.; Xing, Y.; Li, Z.; Lin, Z.; Stock, J.B.; Jeffrey, P.D.; Shi, Y. Structural and biochemical insights into the regulation of protein phosphatase 2A by small t antigen of SV40 (2007), Nat. Struct. Mol. Biol., 14, 527-534.
[Stefansson 2008] Stefansson, B.; Ohama, T.; Daugherty, A.E.; Brautigan, D.L. Protein phosphatase 6 regulatory subunits composed of ankyrin repeat domains (2008), Biochemistry, 47, 1442-1451.
[Golden 2008a] Golden, T.; Aragon, I.V.; Rutland, B.; Tucker, J.A.; Shevde, L.A.; Samant, R.S.; Zhou, G.; Amable, L.; Skarra, D.; Honkanen, R.E. Elevated levels of Ser/Thr protein phosphatase 5 (PP5) in human breast cancer (2008), Biochim. Biophys. Acta, 1782, 259-270.
[Mourtada-Maarabouni 2008] Mourtada-Maarabouni, M.; Williams, G.T. Protein phosphatase 4 regulates apoptosis, proliferation and mutation rate of human cells (2008), Biochim. Biophys. Acta, 1783, 1490-1502.
[Wang 2008a] Wang, K.; Song, Y.; Chen, D.B.; Zheng, J. Protein phosphatase 3 differentially modulates vascular endothelial growth factor- and fibroblast growth factor 2-stimulated cell proliferation and signaling in ovine fetoplacental artery endothelial cells (2008), Biol. Reprod., 79, 704-710.
[Chen 2008a] Chen, L.; Dong, W.; Zou, T.; Ouyang, L.; He, G.; Liu, Y.; Qi, Y. Protein phosphatase 4 negatively regulates LPS cascade by inhibiting ubiquitination of TRAF6 (2008), FEBS Lett., 582, 2843-2849.
[Xie 2009] Xie, X.J.; Huang, W.; Xue, C.Z.; Wei, Q. The nonconserved N-terminus of protein phosphatase 2B confers its properties to protein phosphatase 1 (2009), IUBMB Life, 61, 178-183.
[McWhirter 2008] McWhirter, C.; Lund, E.A.; Tanifum, E.A.; Feng, G.; Sheikh, Q.I.; Hengge, A.C.; Williams, N.H. Mechanistic study of protein phosphatase-1 (PP1), a catalytically promiscuous enzyme (2008), J. Am. Chem. Soc., 130, 13673-13682.
[Hsu 2008] Hsu, J.L.; Chen, H.C.; Peng, H.L.; Chang, H.Y. Characterization of the histidine-containing phosphotransfer protein B-mediated multistep phosphorelay system in Pseudomonas aeruginosa PAO1 (2008), J. Biol. Chem., 283, 9933-9944.
[Kang 2009] Kang, Y.; Lee, J.H.; Hoan, N.N.; Sohn, H.M.; Chang, I.Y.; You, H.J. Protein phosphatase 5 regulates the function of 53BP1 after NCS-induced DNA damage (2009), J. Biol. Chem., 284, 9845-9853.
[Toyo-oka 2008] Toyo-oka, K.; Mori, D.; Yano, Y.; Shiota, M.; Iwao, H.; Goto, H.; Inagaki, M.; Hiraiwa, N.; Muramatsu, M.; Wynshaw-Boris, A.; Yoshiki, A.; Hirotsune, S. Protein phosphatase 4 catalytic subunit regulates Cdk1 activity and microtubule organization via NDEL1 dephosphorylation (2008), J. Cell Biol., 180, 1133-1147.
[Qadota 2008] Qadota, H.; McGaha, L.A.; Mercer, K.B.; Stark, T.J.; Ferrara, T.M.; Benian, G.M. A novel protein phosphatase is a binding partner for the protein kinase domains of UNC-89 (obscurin) in Caenorhabditis elegans (2008), Mol. Biol. Cell, 19, 2424-2432.
[Traweger 2008] Traweger, A.; Wiggin, G.; Taylor, L.; Tate, S.A.; Metalnikov, P.; Pawson, T. Protein phosphatase 1 regulates the phosphorylation state of the polarity scaffold Par-3 (2008), Proc. Natl. Acad. Sci. USA, 105, 10402-10407.
[Fortwendel 2009] Fortwendel, J.R.; Juvvadi, P.R.; Pinchai, N.; Perfect, B.Z.; Alspaugh, J.A.; Perfect, J.R.; Steinbach, W.J. Differential effects of inhibiting chitin and 1,3-{beta}-D-glucan synthesis in ras and calcineurin mutants of Aspergillus fumigatus (2009), Antimicrob. Agents Chemother., 53, 476-482.
[Reimann 2013] Reimann, J.; Esser, D.; Orell, A.; Amman, F.; Pham, T.K.; Noirel, J.; Lindas A.C.; Bernander, R.; Wright, P.C.; Siebers, B.; Albers, S.V. Archaeal signal transduction: impact of protein phosphatase deletions on cell size, motility, and energy metabolism in Sulfolobus acidocaldarius (2013), Mol. Cell. Proteomics, 12, 3908-3923.
[Mai 1998] Mai, B.; Frey, G.; Swanson, R.V.; Mathur, E.J.; Stetter, K.O. Molecular cloning and functional expression of a protein-serine/threonine phosphatase from the hyperthermophilic archaeon Pyrodictium abyssi TAG11 (1998), J. Bacteriol., 180, 4030-4035.
[Rubiolo 2012] Rubiolo, J.A.; Lopez-Alonso, H.; Alfonso, A.; Vega, F.V.; Vieytes, M.R.; Botana, L.M. Characterization and activity determination of the human protein phosphatase 2A catalytic subunit alpha expressed in insect larvae (2012), Appl. Biochem. Biotechnol., 167, 918-928.
[Shim 2014] Shim, E.; Park, S.H. Identification of a novel Ser/Thr protein phosphatase Ppq1 as a negative regulator of mating MAP kinase pathway in Saccharomyces cerevisiae (2014), Biochem. Biophys. Res. Commun., 443, 252-258.
[Haeseleer 2013] Haeseleer, F.; Sokal, I.; Gregory, F.D.; Lee, A. Protein phosphatase 2A dephosphorylates CaBP4 and regulates CaBP4 function (2013), Invest. Ophthalmol. Vis. Sci., 54, 1214-1226.
[Ilinykh 2014] Ilinykh, P.A.; Tigabu, B.; Ivanov, A.; Ammosova, T.; Obukhov, Y.; Garron, T.; Kumari, N.; Kovalskyy, D.; Platonov, M.O.; Naumchik, V.S.; Freiberg, A.N.; Nekhai, S.; Bukreyev, A. Role of protein phosphatase 1 in dephosphorylation of Ebola virus VP30 protein and its targeting for the inhibition of viral transcription (2014), J. Biol. Chem., 289, 22723-22738.
[Hollin 2016] Hollin, T.; De Witte, C.; Lenne, A.; Pierrot, C.; Khalife, J. Analysis of the interactome of the Ser/Thr protein phosphatase type 1 in Plasmodium falciparum (2016), BMC Genomics, 17, 246 .
[Ulrych 2016] Ulrych, A.; Holeckova, N.; Goldova, J.; Doubravova, L.; Benada, O.; Kofronova, O.; Halada, P.; Branny, P. Characterization of pneumococcal Ser/Thr protein phosphatase phpP mutant and identification of a novel PhpP substrate, putative RNA binding protein Jag (2016), BMC Microbiol., 16, 247 .
[Zhao 2018] Zhao, L.; Lu, Z.; He, X.; Mughal, M.; Fang, R.; Zhou, Y.; Zhao, J.; Gasser, R.; Grevelding, C.; Ye, Q.; Hu, M. Serine/threonine protein phosphatase 1 (PP1) controls growth and reproduction in Schistosoma japonicum (2018), FASEB J., 32, 6626-6642 .
[Li 2018] Li, H.; Yang, D.; Ning, S.; Xu, Y.; Yang, F.; Yin, R.; Feng, T.; Han, S.; Guo, L.; Zhang, P.; Qu, W.; Guo, R.; Song, C.; Xiao, P.; Zhou, C.; Xu, Z.; Sun, J.P.; Yu, X. Switching of the substrate specificity of protein tyrosine phosphatase N12 by cyclin-dependent kinase 2 phosphorylation orchestrating 2 oncogenic pathways (2018), FASEB J., 32, 73-82 .
[Chawla 2017] Chawla, S.; Kundu, D.; Randhawa, A.; Mondal, A.K. The serine/threonine phosphatase DhSIT4 modulates cell cycle, salt tolerance and cell wall integrity in halo tolerant yeast Debaryomyces hansenii (2017), Gene, 606, 1-9 .
[Rajagopalan 2018] Rajagopalan, K.; Dworkin, J. Identification and biochemical characterization of a novel protein phosphatase 2C-like Ser/Thr phosphatase in Escherichia coli (2018), J. Bacteriol., 200, e00225-18 .
[Chen 2016a] Chen, Z.; Dempsey, D.R.; Thomas, S.N.; Hayward, D.; Bolduc, D.M.; Cole, P.A. Molecular features of phosphatase and tensin homolog (PTEN) regulation by C-terminal phosphorylation (2016), J. Biol. Chem., 291, 14160-14169 .
[Menegatti 2015] Menegatti, A.C.O.; Vernal, J.; Terenzi, H. The unique serine/threonine phosphatase from the minimal bacterium Mycoplasma synoviae biochemical characterization and metal dependence (2015), J. Biol. Inorg. Chem., 20, 61-75 .
[Chen 2016b] Chen, E.; Choy, M.S.; Petrenyi, K.; Konya, Z.; Erdoedi, F.; Dombradi, V.; Peti, W.; Page, R. Molecular insights into the fungus-specific serine/threonine protein phosphatase Z1 in Candida albicans (2016), mBio, 7, e00872-16 .
[Kant 2015] Kant, S.; Agarwal, S.; Pancholi, P.; Pancholi, V. The Streptococcus pyogenes orphan protein tyrosine phosphatase, SP-PTP, possesses dual specificity and essential virulence regulatory functions (2015), Mol. Microbiol., 97, 515-540 .
[Yun 2018] Yun, H.Y.; Lee, J.; Kim, H.; Ryu, H.; Shin, H.C.; Oh, B.H.; Ku, B.; Kim, S.J. Structural study reveals the temperature-dependent conformational flexibility of Tk-PTP, a protein tyrosine phosphatase from Thermococcus kodakaraensis KOD1 (2018), PLoS ONE, 13, e0197635 .